Reactions and enzymes of one metabolic pathway
1. L-arginine + H2O = L-ornithine + urea
   enzyme: arginase (EC 3.5.3.1) [Homo sapiens ARG1, ARG2, AGMAT; Mus musculus Arg1, Arg2, Agmat; Saccharomyces cerevisiae S288C CAR1; Arabidopsis thaliana ARGAH1, ARGAH2; Bacillus subtilis subsp. subtilis str. 168 rocF]; guanidinobutyrase (EC 3.5.3.7) [Homo sapiens AGMAT; Mus musculus Agmat]
   note: natural substrates
   ids: KEGG R00551; MetaCyc ARGINASE-RXN; SABIO-RK 574; BRENDA BR19260
2. L-ornithine = putrescine + CO2
   enzyme: ornithine decarboxylase (EC 4.1.1.17) [Homo sapiens ODC1; Mus musculus Odc1; Saccharomyces cerevisiae S288C SPE1; Escherichia coli K-12 speC, speF]; lysine decarboxylase (EC 4.1.1.18) [Escherichia coli K-12 ldcC, cadA]; arginine decarboxylase (EC 4.1.1.19) [Escherichia coli K-12 adiA, speA; Arabidopsis thaliana ADC1, ADC2; Bacillus subtilis subsp. subtilis str. 168 speA]; diaminobutyrate decarboxylase (EC 4.1.1.86); lysine/ornithine carboxy-lyase (EC 4.1.1.B12)
   note: natural substrates
   ids: KEGG R00670; MetaCyc ORNDECARBOX-RXN; SABIO-RK 1050; BRENDA BR277
Gene names in square brackets are Swiss-Prot proteins with that EC number.

Pathway: putrescine biosynthesis III (MetaCyc pathway; reactions matched in BKMS-react)